A KEGG ortholog group

Reactions catalysed:
  3-Dehydroquinate <=> 3-Dehydroshikimate + H2O (R03084)

Pathways:
  Phenylalanine, tyrosine and tryptophan biosynthesis (map00400)
  Metabolic pathways (map01100)
  Biosynthesis of secondary metabolites (map01110)
  Biosynthesis of amino acids (map01230)

Modules:
  Shikimate pathway, phosphoenolpyruvate + erythrose-4P => chorismate (M00022)

Functional classification:
  Enzymes > 4. Lyases > 4.2  Carbon-oxygen lyases > 4.2.1  Hydro-lyases > 4.2.1.10  3-dehydroquinate dehydratase

This ortholog is 3-dehydroquinate dehydratase I.
KEGG ortholog K03785
Symbol: aroD
EC: 4.2.1.10

Genes in model organisms:
  Escherichia coli K-12 MG1655: aroD
  Bacillus subtilis subsp. subtilis 168: aroD

Cross-references:
  COG: COG0710
  GO: 0003855

References:
  Chaudhuri S et al. Identification of the active-site lysine residues of two biosynthetic 3-dehydroquinases. Biochem J 275 ( Pt 1):1-6 (1991) PMID:1826831
